# AraC family transcriptional regulator
KEGG ortholog K11920
Symbol: envY

Functional classification:
- KEGG Orthology (KO) > Brite Hierarchies > Protein families: genetic information processing > Transcription factors
- Transcription factors > Prokaryotic type > Helix-turn-helix > AraC family

Genes in model organisms:
- Escherichia coli K-12 MG1655: envY

Cross-references:
- COG: COG2207

References:
- Stim-Herndon KP et al. Molecular characterization of adiY, a regulatory gene which affects expression of the biodegradative acid-induced arginine decarboxylase gene (adiA) of Escherichia coli. Microbiology 142 ( Pt 5):1311-20 (1996) PMID:8704970
